Pathway figure: Immune Surveillance of Unhealthy Cells by Natural Killer cells
Paper: Immune Surveillance of Unhealthy Cells by Natural Killer cells. Alexandre Iannello, et al. Cold Spring Harb Symp Quant Biol. ;78:249-257. PMC4244075, F2
Possible Homo sapiens genes, matched automatically to the figure's text: DDR1, IL15, KLRK1, IL12A, DDR2, IL12B, TP53, CCL2

Caption: Cancer develops to some extent in a stepwise manner. Generally, oncogene activation and proliferative signals generate a pool of pre-malignant cells. Pre-malignant cells often activate p19 and are subject to DNA replication stress and DNA damage and therefore activation of the DNA damage response (DDR). The action of the DNA damage response, activated E2F and other pathways summarized in can induce expression of NKG2D ligands. p19 activation and the DNA damage response activate the tumor suppressor p53, which imparts a potent barrier to transformation. Activated p53 imparts cell cycle arrest and triggers the cellular senescence program (stream represented to the right in the figure). These events constitute an intrinsic tumor suppressor pathway, but senescent cells also mobilize a tumor surveillance pathway mediated by immune cells. In one example, CCL2 production induced by p53 acts to recruit NK cells into the tumors, whereas inflammatory cytokines IL-12 and IL-15, also expressed in senescent cells, can enhance the activity of the recruited NK cells. Together these events enable NK cells to kill the senescent tumor cells via recognition of NKG2D ligands displayed on the tumor cell surfaces, and eliminate the potential for tumor advancement. In contrast, developing tumor cells with mutations in p53 bypass these barriers and advance to malignancy (stream represented to the left in the figure). Although such tumor cells may express NKG2D ligands, the inadequate recruitment and activation of NK cells and other immune cells, coupled with the rapid growth of the tumor cells, result in failure to control the advancing tumors. Note that numerous other immune and nonimmune pathways regulated by p53, oncogenes and senescence also control tumor advancement, but the figure emphasizes the role of NK cells.
